Drug: Danazol (JP18/USP/INN)
KEGG drug D00289
Also called: Danocrine (TN)

Properties:
- Formula: C22H27NO2
- Exact mass: 337.2042
- Mol weight: 337.45

Efficacy:
- Anti-endometriosis, Anterior pituitary suppressant

Diseases:
- Endometriosis
- Hereditary angioedema

Targets:
- NR3C4 (AR)
- NR3C3 (PGR)
- NR3A1 (ESR1)

Pathways of the targets:
- Oocyte meiosis (hsa04114)
- Progesterone-mediated oocyte maturation (hsa04914)
- Estrogen signaling pathway (hsa04915)

Interactions:
- Drug interaction

Class:
- Hormonal agent
- DG01590  Androgen receptor agonist
- DG01666  Progesterone receptor agonist

Classification:
- Anatomical Therapeutic Chemical (ATC) classification > G GENITO URINARY SYSTEM AND SEX HORMONES > G03 SEX HORMONES AND MODULATORS OF THE GENITAL SYSTEM > G03X OTHER SEX HORMONES AND MODULATORS OF THE GENITAL SYSTEM > G03XA Antigonadotropins and similar agents > G03XA01 Danazol
- USP drug classification > Hormonal Agents, Stimulant/Replacement/Modifying (Sex Hormones/Modifiers) > Androgens > Danazol
- Therapeutic category of drugs in Japan > 2  Agents affecting individual organs > 24  Hormones > 249  Miscellaneous > 2499  Others
- Drug groups > Hormonal agent > DG01590  Androgen receptor agonist
- Drug groups > Hormonal agent > DG01666  Progesterone receptor agonist
- Target-based classification of drugs > Nuclear receptors > Estrogen like receptors > Estrogen receptor > NR3A1 (ESR1)
- Target-based classification of drugs > Nuclear receptors > Estrogen like receptors > 3-Ketosteroid receptor > NR3C3 (PGR)
- Target-based classification of drugs > Nuclear receptors > Estrogen like receptors > 3-Ketosteroid receptor > NR3C4 (AR)
- Drugs listed in the Japanese Pharmacopoeia > Chemicals

Comment:
- antigonadotropin
- Same as: C06938
- Therapeutic category: 2499
- ATC code: G03XA01
- Product: D00289<JP/US>

Cross-references:
- CAS: 17230-88-5
- PubChem: 7847355
- PDB-CCD: QA1[PDBj]
- LigandBox: D00289
- NIKKAJI: J24.462G
